AMP biosynthesis via de novo pathway in Brucella ovis (strain ATCC 25840 / 63/290 / NCTC 10512)

Class: Purine metabolism

Sub-pathway: AMP from IMP
Step 1 of 2: Adenylosuccinate synthetase, gene purA (BOV_1627), UniProt A5VS40, EC 6.3.4.4
  IMP + L-aspartate + GTP = N(6)-(1,2-dicarboxyethyl)-AMP + GDP + phosphate + 2 H(+) [RHEA:15753]
  Cofactors: Mg(2+)
  Location: Cytoplasm
  Function: Plays an important role in the de novo pathway of purine nucleotide biosynthesis. Catalyzes the first committed step in the biosynthesis of AMP from IMP.
  Evidence for the pathway: by sequence model
